# Bulbocavernousus Reflex Absent
Organism: Homo sapiens
Source: DisGeNet, disease

Members (5):
ABAT, ATXN7, CHRNB2, PMP22, TTPA